Regulated operon: yolC
Organism: Bacillus subtilis 168
Source: DBTBS 4.1

Genes
Genes Synonyms Direction Genome position Function COG ID
yolC
+ 2272156..2272491

 

Operon evidence: Genome analysis; upstream and downstream genes are on the opposite strand
Reference: Au N, et al. (2005)

Promoters

Binding factor Regulation Location Absolute position Binding seq.(cis-element) Experimental evidence
LexA Negative ND 2272011..2272034 TTAACAGAACAAACGTTCTTCATT Au N, et al. (2005): GS
LexA Negative ND 2272041..2272064 AAACCAGAACAAAAGTTCGATGTA Au N, et al. (2005): GS

Terminator

Terminator sequence Absolute position Position from stop codon Free energy [kcal/mol] Downstream of
CCCAATAAGTAAAATGCCCAGCTCTTTATTTAAGCTGGGCATTGTTTTCATTATTT
              >>>>>>>>>         <<<<<<<<<
2272494..2272520
3..29
-18.5
yolC
